Reaction: alpha-L-fucose + an alcohol = an alpha-L-fucoside + H2O
Not balanced or not checked.
Compounds:
- alpha-L-fucose (MNXM1364298; chebi:42548), C6H12O5, charge 0, SMILES C[C@@H]1O[C@@H](O)[C@@H](O)[C@H](O)[C@@H]1O
- an alcohol (named as in the source reaction)
- an alpha-L-fucoside (MNXM8288; chebi:28349), C6H11O5*, charge 0, SMILES [*]O[C@@H]1O[C@@H](C)[C@@H](O)[C@@H](O)[C@@H]1O
- H2O (WATER; mnx:WATER), H2O, charge 0, SMILES [H]O[H]

The same reaction in each source database:
- Rhea: an alpha-L-fucoside + H2O = L-fucose + an alcohol

Names: alpha-L-fucosidase
EC numbers: 3.2.1.51 (alpha-L-fucosidase)
Source identifiers: Rhea 12288
MetaNetX MNXR165521
